A compound

## Properties
Formula: C40H44O20
Exact mass: 844.2426
Mol weight: 844.76

Name of this compound: Scabraside
KEGG compound C17918

## Cross-references
CAS: 87686-79-1
PubChem: 96024141
ChEBI: 81381
NIKKAJI: J2.188.587H
